A KEGG ortholog group

Reactions catalysed:
Quillaic acid 3-O-beta-D-xylosyl-1,3-(beta-D-galactosyl-1,2)-beta-D-glucuronide-28-O-alpha-L-rhamnosyl-1,2-beta-D-fucoside + UDP-D-xylose <=> Quillaic acid 3-O-beta-D-xylosyl-1,3-(beta-D-galactosyl-1,2)-beta-D-glucuronide-28-O-beta-D-xylosyl-1,4-alpha-L-rhamnosyl-1,2-beta-D-fucoside + UDP (R13159)
Quillaic acid 3-O-alpha-L-rhamnosyl-1,3-(beta-D-galactosyl-1,2)-beta-D-glucuronide-28-O-alpha-L-rhamnosyl-1,2-beta-D-fucoside + UDP-D-xylose <=> Quillaic acid 3-O-alpha-L-rhamnosyl-1,3-(beta-D-galactosyl-1,2)-beta-D-glucuronide-28-O-beta-D-xylosyl-1,4-alpha-L-rhamnosyl-1,2-beta-D-fucoside + UDP (R13160)

Pathways:
Biosynthesis of various plant secondary metabolites (map00999)
Metabolic pathways (map01100)
Biosynthesis of secondary metabolites (map01110)

Modules:
QS-7 biosynthesis, 2,3-epoxysqualene => QS-7 (M00971)

Functional classification:
Glycosyltransferase reactions [br08203.html] > Xylosyltransferase reactions

Name of this ortholog: quillaic acid 3-O-Xyl/L-Rha-1,3-(Gal-1,2)-GlcA-28-O-L-Rha-1,2-Fuc beta-1,4-xylosyltransferase
KEGG ortholog K26490
Symbol: UGT91AQ1
EC: 2.4.2.-

References:
Reed J et al. Elucidation of the pathway for biosynthesis of saponin adjuvants from the soapbark tree. Science 379:1252-1264 (2023) doi:10.1126/science.adf3727
